Organism: Escherichia coli O139:H28 (strain E24377A / ETEC)

Sub-pathway: spermidine from putrescine
Step 1 of 1: Polyamine aminopropyltransferase, gene speE (EcE24377A_0123), UniProt A7ZHL0, EC 2.5.1.16
  S-adenosyl 3-(methylsulfanyl)propylamine + putrescine = S-methyl-5'-thioadenosine + spermidine + H(+) [RHEA:12721]
  Location: Cytoplasm
  Function: Catalyzes the irreversible transfer of a propylamine group from the amino donor S-adenosylmethioninamine (decarboxy-AdoMet) to putrescine (1,4-diaminobutane) to yield spermidine.
  Evidence for the pathway: by sequence model

Pathway: spermidine biosynthesis (amine and polyamine biosynthesis) in Escherichia coli O139:H28 (strain E24377A / ETEC).
